EC 1.1.1.279: (R)-3-hydroxyacid-ester dehydrogenase

Reaction catalysed:
- ethyl (R)-3-hydroxyhexanoate + NADP(+) = ethyl 3-oxohexanoate + NADPH + H(+)
Other names: 3-oxo ester (R)-reductase
Comments:
- Also acts on ethyl (R)-3-oxobutanoate and some other (R)-3-hydroxy acid esters.
- The (R)- symbol is allotted on the assumption that no substituents change the order of priority from O-3>C-2>C-4.
- A subunit of Saccharomyces cerevisiae EC 2.3.1.86. cf. EC 1.1.1.280.
- Formerly EC 1.2.1.55.
Class: Oxidoreductases (EC 1.-.-.-) > Acting on the CH-OH group of donors (EC 1.1.-.-) > With NAD(+) or NADP(+) as acceptor (EC 1.1.1.-)
Rhea reactions: ethyl (R)-3-hydroxyhexanoate + NADP(+) = ethyl 3-oxohexanoate + NADPH + H(+) (RHEA:24352)
